Organism: Homo sapiens
Category: Metabolite Pathway / Metabolic

Steps
1. Vitamin K1 2,3-epoxide + 1,4-Dithiothreitol => Water + Oxidized dithiothreitol + Vitamin K1; catalyst: Vitamin K epoxide reductase complex subunit 1 (VKORC1); in Endoplasmic Reticulum
2. Hydrogen Ion + NADH + Vitamin K1 => NAD + Phylloquinol; catalyst: NAD(P)H dehydrogenase [quinone] 1 (NQO1); EC 1.6.5.2; in Cytoplasm
3. Peptidyl-4-carboxyglutamate + Carbon dioxide + Phylloquinol + Oxygen => Vitamin K1 2,3-epoxide + Peptidyl-glutamate + Water; catalyst: Vitamin K-dependent gamma-carboxylase (GGCX); in Endoplasmic Reticulum

Proteins
Vitamin K epoxide reductase complex subunit 1 (VKORC1, Q9BQB6); NAD(P)H dehydrogenase [quinone] 1 (NQO1, P15559); Vitamin K-dependent gamma-carboxylase (GGCX, P38435)

Metabolites
1,4-Dithiothreitol; Carbon dioxide; Hydrogen Ion; NAD; NADH; Oxidized dithiothreitol; Oxygen; Peptidyl-4-carboxyglutamate; Peptidyl-glutamate; Phylloquinol; Vitamin K1; Vitamin K1 2,3-epoxide; Water

Description
Vitamin K describes a group of lipophilic, hydrophobic vitamins that exist naturally in two forms (and synthetically in three others): vitamin K1, which is found in plants, and vitamin K2, which is synthesized by bacteria. Vitamin K is an important dietary component because it is necessary as a cofacter in the activation of vitamin K dependent proteins. Metabolism of vitamin K occurs mainly in the liver. In the first step, vitamin K is reduced to its quinone form by a quinone reductase such as NAD(P)H dehydrogenase. Reduced vitamin K is the form required to convert vitamin K dependent protein precursors to their active states. It acts as a cofactor to the integral membrane enzyme vitamin K-dependent gamma-carboxylase (along with water and carbon dioxide as co-substrates), which carboxylates glutamyl residues to gamma-carboxy-glutamic acid residues on certain proteins, activating them. Each converted glutamyl residue produces a molecule of vitamin K epoxide, and certain proteins may have more than one residue requiring carboxylation. To complete the cycle, the vitamin K epoxide is returned to vitamin K via the vitamin K epoxide reductase enzyme, also an integral membrane protein. The vitamin K dependent proteins include a number of important coagulation factors, such as prothrombin. Thus, warfarin and other coumarin drugs act as anticoagulants by blocking vitamin K epoxide reductase.

References
PMID 20116943, PMID 16102054, PMID 1657151, PMID 2843525, PMID 14702039, PMID 1749935, PMID 9166845, PMID 14765194, PMID 20946155, PMID 14765195

Pathway: Vitamin K Metabolism (SMP0000464, PW000047)